Possible Mus musculus genes, matched automatically to the figure's text: Ace, Ace2, ap

Caption: This figure shows the major metabolites of angiotensinogen, the receptors they act on and the associated enzymes. AT4 is insulin regulated membrane aminopeptidase (IRAP).
Paper: Circulating angiotensin peptides levels in Acute Respiratory Distress Syndrome correlate with clinical outcomes: A pilot study. Raju Reddy, et al. PLoS One. 2019;14(3):e0213096. PMC6405137, F1
Pathway figure: Circulating angiotensin peptides levels in Acute Respiratory Distress Syndrome correlate with clinical outcomes: A pilot study
